Organism: Methanospirillum hungatei JF-1 (strain ATCC 27890 / DSM 864 / NBRC 100397 / JF-1)

Sub-pathway: GMP from XMP (L-Gln route)
Step 1 of 1: GMP synthase [glutamine-hydrolyzing] subunit A, gene guaAA (Mhun_1588), UniProt Q2FL30, EC 6.3.5.2
  XMP + L-glutamine + ATP + H2O = GMP + L-glutamate + AMP + diphosphate + 2 H(+) [RHEA:11680]
  Evidence for the pathway: by sequence model

Pathway: GMP biosynthesis (purine metabolism) in Methanospirillum hungatei JF-1 (strain ATCC 27890 / DSM 864 / NBRC 100397 / JF-1).
